Relations of Homo sapiens MT-RNR1 in Comparative Toxicogenomics Database, through Pathway Commons
This database curates links between chemicals and genes. Its gene-to-gene pairs are inferred by rule, often only because both genes are linked to the same chemical, so the cited papers may not show a direct effect.

MT-RNR1 has its expression controlled by NAT10 [PMID 35877022].
MT-RNR1 is affected by methylparaben [PMID 31745603].